Caspases Cascade (SPIKE map) (part 1 of 2)

Organism: Homo sapiens

Caspases, the family of cysteine proteases whose proteolytic activity is the main mechanism by which apoptosis is executed, serve the core of a wide network of proteins that include activators, regulators, and substrates. Following death signals, caspases can be activated by the intrinsic mitochondrial-based pathway, in which internal death cues induce the formation of the apoptosome, a platform for activation of the apical initiator caspase-9, or by the extrinsic pathway, in which activation of death receptors by their extracellular ligands leads to DISC formation and activation of caspase-8 or 10. An additional mechanism for activating caspases involves the Piddosome, by which caspase-2 is activated. These inititator caspases in turn trigger a proteolyctic casacade leading to the activation of the effector caspases, especially caspase-3, which cleave numerous cellular substrates. This map details the physiologically relevant caspase substrates, and the particular cellular phenotypes that are induced by their cleavage. Several regulators modulate the activation steps, and caspases are directly inhibited by the IAP family of proteins. In addition to the initiator and effector caspases, a third sub-family exists, consisting of caspase-1 and its close relatives, which upon activation by the inflammasome, cleave various substrates, including cytoskines, that are involved in inflammatory responses.

Compartments: SPIKE_cell

Species
- Active_SREBF2: GeneID 6721
- Active_CASP10: GeneID 843
- Active_CASP9: GeneID 842
- Active_CASP8: GeneID 841
- Active_CASP7: GeneID 840
- Active_TNF: GeneID 7124
- Active_BIRC5: GeneID 332
- Active_CARD16: GeneID 114769
- Active_EIF2A: GeneID 83939
- Active_BIRC3: GeneID 330
- Active_XIAP: GeneID 331
- Active_EIF4G3: GeneID 8672
- Active_LMNA: GeneID 4000
- Active_CRADD: GeneID 8738
- Active_NUMA1: GeneID 4926
- Active_FADD: GeneID 8772
- Active_TPI1: GeneID 7167
- Active_CFLAR: GeneID 8837
- Active_FGF2: GeneID 2247
- Active_EIF3J: GeneID 8669
- Active_RIPK1: GeneID 8737
- Active_EIF4B: GeneID 1975
- Active_CARD8: GeneID 22900
- Active_EIF4EBP1: GeneID 1978
- Active_GORASP1: GeneID 64689
- Active_BAD: GeneID 572
- Active_BAK1: GeneID 578
- Active_ROCK1: GeneID 6093
- Active_PTK2: GeneID 5747
- Active_BID: GeneID 637
- Active_BAX: GeneID 581
- Active_CASP5: GeneID 838
- Active_IL1A: GeneID 3552
- Active_CASP6: GeneID 839
- Active_ITGB4: GeneID 3691
- Active_GOLGA3: GeneID 2802
- Active_CASP1: GeneID 834
- Active_CARD18: GeneID 59082
- Active_IL1F7: GeneID 27178
- Active_AKT1: GeneID 207
- Active_CASP3: GeneID 836
- Active_ACIN1: GeneID 22985
- Active_TNFRSF1A: GeneID 7132
- Active_CASP2: GeneID 835
- Active_EIF4G2: GeneID 1982
- Active_LRDD: GeneID 55367
- Active_EIF4G1: GeneID 1981
- Active_ENDOG: GeneID 2021
- Active_ENO1: GeneID 2023
- Active_PRKDC: GeneID 5591
- Active_GSN: GeneID 2934
- Active_IL18: GeneID 3606
- Active_APAF1: GeneID 317
- Active_SPTAN1: GeneID 6709
- Active_CTNNB1: GeneID 1499
- Active_IL33: GeneID 90865
- Active_GAPDH: GeneID 2597
- Active_PYCARD: GeneID 29108
- Active_IL1B: GeneID 3553
- Active_BCL2L11: GeneID 10018
- Active_PXN: GeneID 5829
- Active_TRADD: GeneID 8717
- Active_NLRP3: GeneID 114548
- Active_BCL2: GeneID 596
- Active_NLRP1: GeneID 22861
- Active_BCL2L2: GeneID 599
- Active_BCL2L1: GeneID 598
- Active_ALDOA: GeneID 226
- Active_BIRC2: GeneID 329
- Active_BCAR1: GeneID 9564
- Active_VIM: GeneID 7431
- Active_CYCS: GeneID 54205
- Active_FAS: GeneID 355
- Active_DFFA: GeneID 1676
- Active_DFFB: GeneID 1677
- Active_PSIP1: GeneID 11168
- Active_FASLG: GeneID 356
- Active_BIRC6: GeneID 57448
- Active_AIFM1: GeneID 9131
- Active_PARP1: GeneID 142
- Active_NFKBIA: GeneID 4792
- Active_NFKBIB: GeneID 4793
- Active_NFKBIE: GeneID 4794
- Active_MYL12A: GeneID 10627
- Active_MYL5: GeneID 4636
- Active_MYL10: GeneID 93408
- Active_MYL12B: GeneID 103910
- Active_MYL7: GeneID 58498
- Active_NAIP: GeneID 4671
- Active_BIRC7: GeneID 79444
- Active_BIRC8: GeneID 112401
- chromatin condensation: symbol chromatin_condensation; fixed
- nuclear fragmentation: symbol nuclear_fragmentation; fixed
- cytosk. stability: symbol cytosk_stability; fixed
- Cell rounding and detachment: symbol cell_detachment; fixed
- membrane blebbing: symbol membrane_blebbing; fixed
- cellular fragmentation: symbol cellular_fragmentation; fixed
- Lipid Biosynthesis: symbol Lipid_Biosynthesis; fixed
- Golgi fragmentation: symbol Golgi_fragmentation; fixed
- DNA repair: symbol DNA_repair; fixed
- DNA fragmentation: symbol DNA_fragmentation; fixed
- Glycolysis: fixed
- Inflammatory response: symbol Inflammatory_response; fixed
- pyroptotic cell death: symbol pyroptosis; fixed
- IRES-mediated translation: symbol cap_independent_translation; fixed
- cap-dependent translation initiation: symbol protein_translation; fixed
- Active_myosin II: symbol Active_myosin_II; GeneID WSC:F-000019
- Active_Nuclear factor kappa-B: symbol Active_NFkB
- Active_focal adhesion complex: symbol Active_focal_adhesion; GeneID 5829; GeneID 9564; GeneID 5747
- Active_PIDDosome: symbol Active_PIDDosome; GeneID 8738; GeneID 55367; GeneID 835
- Active_a6b4 integrin: symbol Active_alpha6beta4_integrin; GeneID 3691
- Active_Inflammasome: symbol Active_Inflammasome; GeneID 22861; GeneID 834; GeneID 29108; GeneID 838
- Active_DISC (Primary complex) FADD, CASP8, CASP10: symbol Active_DISC; GeneID 8737; GeneID 8717; GeneID 7132; GeneID 8837; GeneID 355
- Active_IKK complex: symbol Active_IKK
- Active_APAF1-CASP9 precursor: symbol Active_apoptosome; GeneID 54205; GeneID 842; GeneID 317
- Active_filamentous actin: symbol Active_f_actin
- I-kappa-B: symbol IkB; GeneID 4792; GeneID 4793; GeneID 4794
- mysoin light chains, regulatory non muscle: symbol RLC__nonmuscle_; GeneID 10627; GeneID 4636; GeneID 93408; GeneID 103910; GeneID 58498
- initiator caspases: symbol caspases_initiator; GeneID 841; GeneID 842; GeneID 835; GeneID 843
- Executioner caspases: symbol Caspases_effector; GeneID 836; GeneID 839; GeneID 840
- IAP/Birc family: symbol IAP_fam; GeneID 4671; GeneID 329; GeneID 330; GeneID 331; GeneID 332; GeneID 57448; GeneID 79444; GeneID 112401
- NonActive_ACIN1: GeneID 22985
- NonActive_APAF1: GeneID 317
- NonActive_RIPK1: GeneID 8737
- NonActive_GAPDH: GeneID 2597
- NonActive_EIF3J: GeneID 8669
- NonActive_IL1F7: GeneID 27178
- NonActive_CASP7: GeneID 840
- NonActive_IL33: GeneID 90865
- NonActive_ITGB4: GeneID 3691
- NonActive_CASP6: GeneID 839
- NonActive_DFFA: GeneID 1676
- NonActive_Nuclear factor kappa-B: symbol NonActive_NFkB
- NonActive_EIF4B: GeneID 1975
- NonActive_CASP3: GeneID 836
- NonActive_CASP9: GeneID 842
- NonActive_CTNNB1: GeneID 1499
- NonActive_EIF2A: GeneID 83939
- NonActive_GORASP1: GeneID 64689
- NonActive_BIRC2: GeneID 329
- NonActive_BID: GeneID 637
- NonActive_CASP8: GeneID 841
- NonActive_ROCK1: GeneID 6093
- NonActive_CASP2: GeneID 835
- NonActive_BAX: GeneID 581
- NonActive_AIFM1: GeneID 9131
- NonActive_CASP5: GeneID 838
- NonActive_CASP1: GeneID 834
- NonActive_FGF2: GeneID 2247
- NonActive_XIAP: GeneID 331
- NonActive_IL1A: GeneID 3552
- NonActive_SREBF2: GeneID 6721
- NonActive_BAK1: GeneID 578
- NonActive_PARP1: GeneID 142
- NonActive_BIRC6: GeneID 57448
- NonActive_IL1B: GeneID 3553
- NonActive_IL18: GeneID 3606
- NonActive_DFFB: GeneID 1677
- NonActive_APAF1-CASP9 precursor: symbol NonActive_apoptosome; GeneID 54205; GeneID 842; GeneID 317
- NonActive_ENO1: GeneID 2023
- NonActive_TPI1: GeneID 7167
- NonActive_myosin II: symbol NonActive_myosin_II; GeneID WSC:F-000019
- NonActive_filamentous actin: symbol NonActive_f_actin
- NonActive_ALDOA: GeneID 226
- NonActive_FADD: GeneID 8772
- NonActive_FAS: GeneID 355
- NonActive_CYCS: GeneID 54205
- NonActive_PRKDC: GeneID 5591
- NonActive_TRADD: GeneID 8717
- NonActive_GSN: GeneID 2934
- NonActive_ENDOG: GeneID 2021
- NonActive_NUMA1: GeneID 4926
- NonActive_GOLGA3: GeneID 2802
- NonActive_LMNA: GeneID 4000
- NonActive_TNFRSF1A: GeneID 7132
- NonActive_PSIP1: GeneID 11168
- NonActive_EIF4EBP1: GeneID 1978
- NonActive_BCL2L2: GeneID 599
- NonActive_BCL2: GeneID 596
- NonActive_SPTAN1: GeneID 6709
- NonActive_BCL2L1: GeneID 598
- NonActive_EIF4G1: GeneID 1981
- NonActive_VIM: GeneID 7431
- NonActive_BCAR1: GeneID 9564
- NonActive_EIF4G2: GeneID 1982
- NonActive_CASP10: GeneID 843
- NonActive_EIF4G3: GeneID 8672
- NonActive_PXN: GeneID 5829
- NonActive_PTK2: GeneID 5747
- NonActive_CRADD: GeneID 8738
- NonActive_MYL12A: GeneID 10627
- NonActive_MYL5: GeneID 4636
- NonActive_MYL10: GeneID 93408
- NonActive_MYL12B: GeneID 103910
- NonActive_MYL7: GeneID 58498
- NonActive_NFKBIA: GeneID 4792
- NonActive_NFKBIB: GeneID 4793
- NonActive_NFKBIE: GeneID 4794

Reactions
1. myosin II_containment: (nothing) => Active_myosin II
2. Nuclear factor kappa-B_containment: (nothing) => Active_Nuclear factor kappa-B
3. focal adhesion complex_containment: Active_PXN + Active_BCAR1 + Active_PTK2 <=> Active_focal adhesion complex
4. _containment: Active_CRADD + Active_LRDD + Active_CASP2 <=> Active_PIDDosome
5. a6b4 integrin_containment: Active_ITGB4 <=> Active_a6b4 integrin
6. _containment: Active_NLRP1 + Active_CASP1 + Active_PYCARD + Active_CASP5 <=> Active_Inflammasome
7. DISC (Primary complex) FADD, CASP8, CASP10_containment: Active_RIPK1 + Active_TRADD + Active_TNFRSF1A + Active_CFLAR + Active_FAS <=> Active_DISC (Primary complex) FADD, CASP8, CASP10
8. IKK complex_containment: (nothing) => Active_IKK complex
9. APAF1-CASP9 precursor_containment: Active_CYCS + Active_CASP9 + Active_APAF1 <=> Active_APAF1-CASP9 precursor
10. filamentous actin_containment: (nothing) => Active_filamentous actin
11. Regulation_of_CASP3_on_ACIN1_using_Proteolytic Processing (degradation): NonActive_ACIN1 => Active_ACIN1
   catalyst: Active_CASP3
12. Regulation_of_CYCS_on_APAF1_using_Physical Interaction (conformational transition): NonActive_APAF1 => Active_APAF1
   catalyst: Active_CYCS
13. Regulation_of_FADD_on_RIPK1_using_Physical Interaction (conformational transition): NonActive_RIPK1 => Active_RIPK1
   catalyst: Active_FADD
14. Regulation_of_CASP1_on_GAPDH_using_Proteolytic Processing (degradation): NonActive_GAPDH => Active_GAPDH
   inhibitor: Active_CASP1
15. Regulation_of_CASP3_on_EIF3J_using_Proteolytic Processing (degradation): NonActive_EIF3J => Active_EIF3J
   inhibitor: Active_CASP3
16. Regulation_of_EIF4G1_on_protein translation_using_Other: cap-dependent translation initiation => cap-dependent translation initiation
   catalyst: Active_EIF4G1
17. Regulation_of_CASP1_on_Inflammatory response_using_Indirect: Inflammatory response => Inflammatory response
   catalyst: Active_CASP1
18. Regulation_of_EIF4G3_on_protein translation_using_Other: cap-dependent translation initiation => cap-dependent translation initiation
   catalyst: Active_EIF4G3
19. Regulation_of_CASP1_on_pyroptosis_using_Indirect: pyroptotic cell death => pyroptotic cell death
   catalyst: Active_CASP1
20. Regulation_of_EIF2A_on_protein translation_using_Other: cap-dependent translation initiation => cap-dependent translation initiation
   catalyst: Active_EIF2A
21. Regulation_of_CASP1_on_IL1F7_using_Proteolytic Processing (degradation): NonActive_IL1F7 => Active_IL1F7
   catalyst: Active_CASP1
22. Regulation_of_EIF4B_on_protein translation_using_Other: cap-dependent translation initiation => cap-dependent translation initiation
   catalyst: Active_EIF4B
23. Regulation_of_CASP1_on_CASP7_using_Proteolytic Processing (degradation): NonActive_CASP7 => Active_CASP7
   catalyst: Active_CASP1
24. Regulation_of_EIF4EBP1_on_protein translation_using_Other: cap-dependent translation initiation => cap-dependent translation initiation
   catalyst: Active_EIF4EBP1
25. Regulation_of_alpha6beta4 integrin_on_cell detachment_using_Indirect: Cell rounding and detachment => Cell rounding and detachment
   inhibitor: Active_a6b4 integrin
26. Regulation_of_EIF3J_on_protein translation_using_Dephosphorylation (dephosphorylation): cap-dependent translation initiation => cap-dependent translation initiation
   catalyst: Active_EIF3J
27. Regulation_of_CASP1_on_IL33_using_Proteolytic Processing (degradation): NonActive_IL33 => Active_IL33
   catalyst: Active_CASP1
28. Regulation_of_EIF4G2_on_cap-independent translation_using_Other: IRES-mediated translation => IRES-mediated translation
   catalyst: Active_EIF4G2
29. Regulation_of_CASP3_on_ITGB4_using_Proteolytic Processing (degradation): NonActive_ITGB4 => Active_ITGB4
   inhibitor: Active_CASP3
30. Regulation_of_CASP8_on_CASP6_using_Other: NonActive_CASP6 => Active_CASP6
   catalyst: Active_CASP8
31. Regulation_of_CASP7_on_DFFA_using_Proteolytic Processing (degradation): NonActive_DFFA => Active_DFFA
   inhibitor: Active_CASP7
32. Regulation_of_CASP3_on_NFkB_using_Proteolytic Processing (degradation): NonActive_Nuclear factor kappa-B => Active_Nuclear factor kappa-B
   inhibitor: Active_CASP3
33. Regulation_of_CASP3_on_EIF4B_using_Proteolytic Processing (degradation): NonActive_EIF4B => Active_EIF4B
   inhibitor: Active_CASP3
34. Regulation_of_BIRC2_on_CASP7_using_Physical Interaction (conformational transition): NonActive_CASP7 => Active_CASP7
   inhibitor: Active_BIRC2
35. Regulation_of_BIRC3_on_CASP7_using_Physical Interaction (conformational transition): NonActive_CASP7 => Active_CASP7
   inhibitor: Active_BIRC3
36. Regulation_of_XIAP_on_CASP3_using_Ubiquitination (ubiquitination): NonActive_CASP3 => Active_CASP3
   inhibitor: Active_XIAP
37. Regulation_of_BIRC3_on_CASP3_using_Physical Interaction (conformational transition): NonActive_CASP3 => Active_CASP3
   inhibitor: Active_BIRC3
38. Regulation_of_XIAP_on_CASP9_using_Physical Interaction (conformational transition): NonActive_CASP9 => Active_CASP9
   inhibitor: Active_XIAP
39. Regulation_of_CASP3_on_CTNNB1_using_Proteolytic Processing (degradation): NonActive_CTNNB1 => Active_CTNNB1
   inhibitor: Active_CASP3
40. Regulation_of_CASP3_on_EIF2A_using_Proteolytic Processing (degradation): NonActive_EIF2A => Active_EIF2A
   inhibitor: Active_CASP3
41. Regulation_of_BIRC5_on_CASP9_using_Physical Interaction (conformational transition): NonActive_CASP9 => Active_CASP9
   inhibitor: Active_BIRC5
42. Regulation_of_CASP3_on_GORASP1_using_Proteolytic Processing (degradation): NonActive_GORASP1 => Active_GORASP1
   inhibitor: Active_CASP3
43. Regulation_of_CASP3_on_BIRC2_using_Proteolytic Processing (degradation): NonActive_BIRC2 => Active_BIRC2
   inhibitor: Active_CASP3
44. Regulation_of_BIRC6_on_CASP9_using_Physical Interaction (conformational transition): NonActive_CASP9 => Active_CASP9
   inhibitor: Active_BIRC6
45. Regulation_of_CASP2_on_BID_using_Proteolytic Processing (degradation): NonActive_BID => Active_BID
   catalyst: Active_CASP2
46. Regulation_of_CFLAR_on_CASP8_using_Physical Interaction (conformational transition): NonActive_CASP8 => Active_CASP8
   inhibitor: Active_CFLAR
47. Regulation_of_CASP3_on_ROCK1_using_Proteolytic Processing (degradation): NonActive_ROCK1 => Active_ROCK1
   catalyst: Active_CASP3
48. Regulation_of_CASP3_on_CASP2_using_Proteolytic Processing (degradation): NonActive_CASP2 => Active_CASP2
   catalyst: Active_CASP3
49. Regulation_of_BIRC3_on_CASP9_using_Physical Interaction (conformational transition): NonActive_CASP9 => Active_CASP9
   inhibitor: Active_BIRC3
50. Regulation_of_BIRC6_on_CASP3_using_Physical Interaction (conformational transition): NonActive_CASP3 => Active_CASP3
   inhibitor: Active_BIRC6
51. Regulation_of_BCL2L11_on_BAX_using_Other: NonActive_BAX => Active_BAX
   catalyst: Active_BCL2L11
52. Regulation_of_CASP3_on_CASP7_using_Proteolytic Processing (degradation): NonActive_CASP7 => Active_CASP7
   catalyst: Active_CASP3
53. Regulation_of_BAK1_on_AIFM1_using_Indirect: NonActive_AIFM1 => Active_AIFM1
   catalyst: Active_BAK1
54. Regulation_of_NLRP1_on_CASP5_using_Physical Interaction (conformational transition): NonActive_CASP5 => Active_CASP5
   catalyst: Active_NLRP1
55. Regulation_of_Inflammasome_on_CASP1_using_Physical Interaction (conformational transition): NonActive_CASP1 => Active_CASP1
   catalyst: Active_Inflammasome
56. Regulation_of_CASP1_on_FGF2_using_Physical Interaction (conformational transition): NonActive_FGF2 => Active_FGF2
   catalyst: Active_CASP1
57. Regulation_of_PYCARD_on_CASP1_using_Physical Interaction (conformational transition): NonActive_CASP1 => Active_CASP1
   catalyst: Active_PYCARD
58. Regulation_of_CASP3_on_XIAP_using_Protein Degradation (degradation): NonActive_XIAP => Active_XIAP
   inhibitor: Active_CASP3
59. Regulation_of_AIFM1_on_DNA fragmentation_using_Other: DNA fragmentation => DNA fragmentation
   catalyst: Active_AIFM1
60. Regulation_of_CARD18_on_CASP1_using_Physical Interaction (conformational transition): NonActive_CASP1 => Active_CASP1
   inhibitor: Active_CARD18
61. Regulation_of_ENDOG_on_DNA fragmentation_using_Other: DNA fragmentation => DNA fragmentation
   catalyst: Active_ENDOG
62. Regulation_of_Inflammasome_on_CASP5_using_Physical Interaction (conformational transition): NonActive_CASP5 => Active_CASP5
   catalyst: Active_Inflammasome
63. Regulation_of_CARD16_on_CASP1_using_Physical Interaction (conformational transition): NonActive_CASP1 => Active_CASP1
   inhibitor: Active_CARD16
64. Regulation_of_GSN_on_cytosk. stability_using_Other: cytosk. stability => cytosk. stability
   catalyst: Active_GSN
65. Regulation_of_CASP1_on_IL1A_using_Physical Interaction (conformational transition): NonActive_IL1A => Active_IL1A
   catalyst: Active_CASP1
66. Regulation_of_SREBF2_on_Lipid Biosynthesis_using_Indirect: Lipid Biosynthesis => Lipid Biosynthesis
   catalyst: Active_SREBF2
67. Regulation_of_CASP1_on_SREBF2_using_Indirect: NonActive_SREBF2 => Active_SREBF2
   catalyst: Active_CASP1
68. Regulation_of_BCL2L2_on_BAK1_using_Physical Interaction (conformational transition): NonActive_BAK1 => Active_BAK1
   inhibitor: Active_BCL2L2